Complex: Tctex1 Ca2+ channel complex
Organism: Rattus norvegicus
Source: CORUM 5.0

Subunits:
- Cacna1a
- Cacna1b
- Dynlt1